Reaction: 2 alpha-D-mannopyranose + a beta-D-GlcNAc-(1->2)-alpha-D-Man-(1->3)-[alpha-D-Man-(1->6)]-[beta-D-Xyl-(1->2)]-beta-D-Man-(1->4)-beta-D-GlcNAc-(1->4)-beta-D-GlcNAc-N-Asn-[protein] = a beta-D-GlcNAc-(1->2)-alpha-D-Man-(1->3)-[alpha-D-Man-(1->3)-[alpha-D-Man-(1->6)]-alpha-D-Man-(1->6)]-[beta-D-Xyl-(1->2)]-beta-D-Man-(1->4)-beta-D-GlcNAc-(1->4)-alpha-D-GlcNAc-N-Asn-[protein] + 2 H2O
Mass and charge balanced.
Compounds:
- alpha-D-mannopyranose (MNXM1364106; chebi:28729), C6H12O6, charge 0, SMILES OC[C@H]1O[C@H](O)[C@@H](O)[C@@H](O)[C@@H]1O
- a beta-D-GlcNAc-(1->2)-alpha-D-Man-(1->3)-[alpha-D-Man-(1->6)]-[beta-D-Xyl-(1->2)]-beta-D-Man-(1->4)-beta-D-GlcNAc-(1->4)-beta-D-GlcNAc-N-Asn-[protein] (MNXM743929; metacycM:Man3-GlcNAc3-Xyl-Proteins), C51H83N5O36*2, charge 0, SMILES [*]N[C@@H](CC(=O)N[C@@H]1O[C@H](CO)[C@@H](O[C@@H]2O[C@H](CO)[C@@H](O[C@@H]3O[C@H](CO[C@H]4O[C@H](CO)[C@@H](O)[C@H](O)[C@@H]4O)[C@@H](O)[C@H](O[C@H]4O[C@H](CO)[C@@H](O)[C@H](O)[C@@H]4O[C@@H]4O[C@H](CO)[C@@H](O)[C@H](O)[C@H]4NC(C)=O)[C@@H]3O[C@@H]3OC[C@@H](O)[C@H](O)[C@H]3O)[C@H](O)[C@H]2NC(C)=O)[C@H](O)[C@H]1NC(C)=O)C([*])=O
- a beta-D-GlcNAc-(1->2)-alpha-D-Man-(1->3)-[alpha-D-Man-(1->3)-[alpha-D-Man-(1->6)]-alpha-D-Man-(1->6)]-[beta-D-Xyl-(1->2)]-beta-D-Man-(1->4)-beta-D-GlcNAc-(1->4)-alpha-D-GlcNAc-N-Asn-[protein] (MNXM743932; metacycM:Man5-GlcNAc3-Xyl-Proteins), C63H103N5O46*2, charge 0, SMILES [*]N[C@@H](CC(=O)N[C@@H]1O[C@H](CO)[C@@H](O[C@@H]2O[C@H](CO)[C@@H](O[C@@H]3O[C@H](CO[C@H]4O[C@H](CO[C@H]5O[C@H](CO)[C@@H](O)[C@H](O)[C@@H]5O)[C@@H](O)[C@H](O[C@H]5O[C@H](CO)[C@@H](O)[C@H](O)[C@@H]5O)[C@@H]4O)[C@@H](O)[C@H](O[C@H]4O[C@H](CO)[C@@H](O)[C@H](O)[C@@H]4O[C@@H]4O[C@H](CO)[C@@H](O)[C@H](O)[C@H]4NC(C)=O)[C@@H]3O[C@@H]3OC[C@@H](O)[C@H](O)[C@H]3O)[C@H](O)[C@H]2NC(C)=O)[C@H](O)[C@H]1NC(C)=O)C([*])=O
- H2O (WATER; mnx:WATER), H2O, charge 0, SMILES [H]O[H]

The same reaction in each source database:
- MetaCyc: a beta-D-GlcNAc-(1->2)-alpha-D-Man-(1->3)-[alpha-D-Man-(1->3)-[alpha-D-Man-(1->6)]-alpha-D-Man-(1->6)]-[beta-D-Xyl-(1->2)]-beta-D-Man-(1->4)-beta-D-GlcNAc-(1->4)-alpha-D-GlcNAc-N-Asn-[protein] + 2 H2O => a beta-D-GlcNAc-(1->2)-alpha-D-Man-(1->3)-[alpha-D-Man-(1->6)]-[beta-D-Xyl-(1->2)]-beta-D-Man-(1->4)-beta-D-GlcNAc-(1->4)-beta-D-GlcNAc-N-Asn-[protein] + 2 alpha-D-mannopyranose
- ModelSEED: 2 H2O + Man5-GlcNAc3-Xyl-Proteins = 2 alpha-D-Mannose + Man3-GlcNAc3-Xyl-Proteins

Names: mannosyl-oligosaccharide 1,3-1,6-alpha-mannosidase
EC numbers: 3.2.1.114 (mannosyl-oligosaccharide 1,3-1,6-alpha-mannosidase)
Source identifiers: MetaCyc RXN-19006, ModelSEED rxn43284
MetaNetX MNXR185061
